# sorafenib tosylate
Type: chemical
Organism: Homo sapiens
Identifier: CHEBI:50928

Targets:
sorafenib tosylate (chemical) down-regulates the activity of BRAF by chemical inhibition. PMID 16757355
sorafenib tosylate (chemical) down-regulates the activity of FGFR1 by chemical inhibition. PMID 16757355
sorafenib tosylate (chemical) down-regulates the activity of FLT1 by chemical inhibition. PMID 16757355
sorafenib tosylate (chemical) down-regulates the activity of FLT3 by chemical inhibition. PMID 16757355
sorafenib tosylate (chemical) down-regulates the activity of FLT4 by chemical inhibition. PMID 16757355
sorafenib tosylate (chemical) down-regulates the activity of KDR by chemical inhibition. PMID 16757355
sorafenib tosylate (chemical) down-regulates the activity of KIT by chemical inhibition. PMID 16757355
sorafenib tosylate (chemical) down-regulates the activity of PDGFRB by chemical inhibition. PMID 16757355
sorafenib tosylate (chemical) down-regulates the activity of RAF1 by chemical inhibition. PMID 16757355
sorafenib tosylate (chemical) down-regulates the activity of RET by chemical inhibition. PMID 16757355
sorafenib tosylate (chemical) down-regulates the activity of RTKs (protein family) by chemical inhibition. PMID 16757355